RHEA:79451: (E)-4-coumarate + H2O = 3-hydroxy-3-(4-hydroxyphenyl)propanoate

Left side:
- (E)-4-coumarate [trans-4-coumarate]: CHEBI:12876; formula C9H7O3, charge -1; SMILES O=C([O-])/C=C/c1ccc(O)cc1
- H2O [water]: CHEBI:15377; formula H2O, charge 0; SMILES O
Right side:
- 3-hydroxy-3-(4-hydroxyphenyl)propanoate: CHEBI:229975; formula C9H9O4, charge -1; SMILES O=C([O-])CC(O)c1ccc(O)cc1
Reaction SMILES (left to right): O=C([O-])/C=C/C1=CC=C(O)C=C1.[H]O[H]>>O=C([O-])CC(O)C1=CC=C(O)C=C1
Status: approved, chemically balanced.
Cross-references: MetaCyc RXN-24256
Comment: RHEA:79451 part of RHEA:78827

Literature: PMID:12423881
